AGXT (Homo sapiens): relations recorded in KEGG
Pathway Commons derived these pairs by rule from the database's reactions. Any PMIDs belong to those reactions, and may not test the pair.

AGXT catalyses a step that follows the step catalysed by AOC1; CAT; GGH; GLDC; GMPR; GMPR2; KYAT3 [PMID 6783036]; LDHD [PMID 6783036, 11955284, 12127981]; NFS1 [PMID 6783036, 18650437]; NPL [PMID 6783036]; OPLAH; SUOX.
AGXT catalyses a step that precedes the step catalysed by AARS2 [PMID 6783036]; BBOX1; DARS1; GARS1 [PMID 6783036]; GLDC; GPX6; L2HGDH; LDHD; PLOD1; PLOD2; PLOD3; SARS1; SARS2; SDS; TMLHE.